Organism: Homo sapiens

Regulation collected from pathway and interaction resources:
1. MARK2 (Serine/threonine-protein kinase MARK2) acts on [this gene product] [PhosphoSite, REACH; PMID 27247180, 28930676]
2. NEK1 (Serine/threonine-protein kinase Nek1) acts on [this gene product] [HPRD, InnateDB, Lit-BM-17, PhosphoPoint, SPIKE; PMID 14690447, 17145710]
3. MARK1 (Serine/threonine-protein kinase MARK1) acts on [this gene product] [PhosphoSite, Sparser; PMID 27247180]
4. PRKCZ (Protein kinase C zeta type) acts on [this gene product] [HPRD, PhosphoPoint; PMID 9971736]
5. TLK2 (Serine/threonine-protein kinase tousled-like 2) acts on [this gene product] [HPRD, PhosphoPoint; PMID 16484223]
6. UBE4B (Ubiquitin conjugation factor E4 B) activates [this gene product] [SIGNOR; PMID 15466860]
7. Signalling regulators without a cited paper, each acts on [this gene product]: MARK3 [PhosphoSite, iPTMnet]
8. Phosphorylation at Ser58 by MARK1 [PhosphoSite, Sparser; PMID 27247180]; MARK2 [PhosphoSite, REACH; PMID 28930676]; MARK3 [PhosphoSite]
9. Binding partners, no direction known: BARD1 [HPRD, SPIKE; PMID 15383276, 16713569]; BORA [HPRD, SPIKE; PMID 16169070, 17145710]; CCL7 [HPRD, SPIKE; PMID 16169070]; CEP126 [HPRD, Lit-BM-17, SPIKE; PMID 15383276, 17145710]; CLASP2 [HPRD, Lit-BM-17; PMID 16484223]; COL9A2 [HPRD, SPIKE; PMID 16169070]; CSTF2 [HPRD, SPIKE; PMID 16169070, 16713569]; DIS3L2 [HPRD, SPIKE; PMID 16169070]; DISC1 [HPRD, Lit-BM-17; PMID 12874605]; DNAAF5 [HPRD, SPIKE; PMID 16169070, 17145710]; DRAP1 [HPRD, Lit-BM-17; PMID 16484223]; [this gene product] [HPRD, Lit-BM-17; PMID 16484223]; GTF2F1 [HPRD, SPIKE; PMID 16169070]; HTATSF1 [HPRD, SPIKE; PMID 16169070]; HTT [HPRD, IntAct, Lit-BM-17, SPIKE; PMID 15383276, 17500595, 16713569]; IMMT [HPRD, SPIKE; PMID 15383276, 16713569]; NBR1 [HPRD, Lit-BM-17, SPIKE; PMID 11856312, 16713569]; NDUFB9 [HPRD, SPIKE; PMID 16169070]; OLFML3 [HPRD, SPIKE; PMID 16169070]; P4HB [HPRD, SPIKE; PMID 16169070]; PDCD7 [HINT, HPRD, Lit-BM-17, SPIKE; PMID 16484223, 16169070]; PPP4R3B [HPRD, SPIKE; PMID 16169070]; PTH [HPRD, SPIKE; PMID 16169070]; PTN [HPRD, SPIKE; PMID 15383276, 16713569]; PTPRS [HPRD, SPIKE; PMID 16169070]; RAI14 [HPRD, Lit-BM-17; PMID 16484223]; SAP30L [HPRD, Lit-BM-17; PMID 16484223]; SCOC [HINT, HPRD, IntAct; PMID 16484223, 33961781, 22354037]; SMARCD1 [HPRD, Lit-BM-17; PMID 16484223]; SMC3 [HPRD, Lit-BM-17; PMID 16484223]
10. Binding partners, no direction known: STAR [HPRD, SPIKE; PMID 16169070]; TAC3 [HPRD, SPIKE; PMID 16169070]; TOMM20 [HPRD, SPIKE; PMID 16169070]; TTR [HPRD, Lit-BM-17, SPIKE; PMID 16169070, 21900206]; TXNDC9 [HPRD, Lit-BM-17, SPIKE; PMID 16169070]; WWC1 [HPRD, Lit-BM-17; PMID 16484223]

Intercellular roles and location: cell adhesion, intracellular, plasma membrane

Target: FEZ1
Identifier: Q99689
Protein name: Fasciculation and elongation protein zeta-1